EC 3.7.1.2: fumarylacetoacetase

Reaction catalysed:
- 4-fumarylacetoacetate + H2O = acetoacetate + fumarate + H(+)
Other names: beta-diketonase; fumarylacetoacetate hydrolase
Comments:
- Also acts on other 3,5- and 2,4-dioxo acids.
Class: Hydrolases (EC 3.-.-.-) > Acting on carbon-carbon bonds (EC 3.7.-.-) > In ketonic substances (EC 3.7.1.-)
Rhea reactions: 4-fumarylacetoacetate + H2O = acetoacetate + fumarate + H(+) (RHEA:10244)
Cofactors recorded on its proteins: Ca(2+) (10), Mg(2+) (10)
Pathways recorded on its proteins:
- Amino-acid degradation; L-phenylalanine degradation; acetoacetate and fumarate from L-phenylalanine (10)

Swiss-Prot proteins (10 in 10 organisms):
- Arabidopsis thaliana (Mouse-ear cress): FAH (Q8RW90)
- Aspergillus fumigatus (strain ATCC MYA-4609 / CBS 101355 / FGSC A1100 / Af293) (Neosartorya fumigata): fahA (Q4WHT8)
- Aspergillus nidulans (strain FGSC A4 / ATCC 38163 / CBS 112.46 / NRRL 194 / M139) (Emericella nidulans): fahA (Q00770)
- Bos taurus (Bovine): FAH (A5PKH3)
- Caenorhabditis elegans: fah-1 (Q94272)
- Dictyostelium discoideum (Social amoeba): fah (Q1ZXQ1)
- Homo sapiens (Human): FAH (P16930)
- Mus musculus (Mouse): Fah (P35505)
- Oryza sativa subsp. japonica (Rice): FAH (Q6H7M1)
- Rattus norvegicus (Rat): Fah (P25093)
